Phosphatidylcholine biosynthetic pathway (Human).
Organism: Homo sapiens
Type: Gene Ontology causal activity model

Activities:
1. choline kinase activity, enabled by CHKA [direct assay: PMID 19915674, PMID 34077757]
   input: choline (located in cytoplasm) [PMID 19915674, PMID 34077757]
   occurs in: cytosol [PMID 34077757]
   part of: phosphatidylcholine biosynthetic process [PMID 19915674, PMID 34077757]
   provides input for step 2 (CHPT1 diacylglycerol cholinephosphotransferase activity) [direct assay: PMID 19915674, PMID 34077757]
2. diacylglycerol cholinephosphotransferase activity, enabled by CHPT1 [direct assay: PMID 10893425]
   occurs in: Golgi membrane [PMID 12221122]
   part of: phosphatidylcholine biosynthetic process [PMID 10893425]
   provides input for step 3 (PCYT1A choline-phosphate cytidylyltransferase activity) [direct assay: PMID 10893425]
3. choline-phosphate cytidylyltransferase activity, enabled by PCYT1A [direct assay: PMID 10480912]
   occurs in: endoplasmic reticulum membrane [PMID 10480912]
   part of: phosphatidylcholine biosynthetic process [PMID 10480912]
4. choline transmembrane transporter activity, enabled by FLVCR1 [direct assay: PMID 38693265]
   choline (located in extracellular region) => choline (located in cytoplasm) [PMID 38693265]
   occurs in: plasma membrane [PMID 37100056]
   part of: phospholipid biosynthetic process [PMID 38693265]

Gene products: CHKA, CHPT1, FLVCR1, PCYT1A